# FLI1 (Fli-1 proto-oncogene, ETS transcription factor)

Organism: Homo sapiens
Source: TRRUST v2
Content: regulatory links found by sentence-based text mining and checked by hand

Activated targets (11):
- EYA3 (EYA transcriptional coactivator and phosphatase 3): PMID 22723308
- GP9 (glycoprotein IX platelet): PMID 10194443, 15466856
- FOXM1 (forkhead box M1): PMID 23365673
- FLI1 (Fli-1 proto-oncogene, ETS transcription factor): PMID 19829305
- IL10 (interleukin 10): PMID 20879862
- GP6 (glycoprotein VI platelet): PMID 12359731
- GATA1 (GATA binding protein 1): PMID 12724402
- ERG (ETS transcription factor ERG): PMID 21536859
- TERT (telomerase reverse transcriptase): PMID 14678994, 14611815
- ID2 (inhibitor of DNA binding 2): PMID 12447693
- MPL (MPL proto-oncogene, thrombopoietin receptor): PMID 15466856

Repressed targets (5):
- COL1A2 (collagen type I alpha 2 chain): PMID 24058639
- IGFBP3 (insulin like growth factor binding protein 3): PMID 15282325
- MIR708 (microRNA 708): PMID 22723308
- MMP1 (matrix metallopeptidase 1): PMID 15972796
- PHLDA1 (pleckstrin homology like domain family A member 1): PMID 22323082

Targets reported both ways (1):
- TGFBR2 (transforming growth factor beta receptor 2): PMID 10508522

Targets, direction not stated (7):
- CCK (cholecystokinin): PMID 17438102
- CCN2 (cellular communication network factor 2): PMID 16829517
- EP300 (EP300 lysine acetyltransferase): PMID 24058639
- HDAC1 (histone deacetylase 1): PMID 24058639
- HMOX1 (heme oxygenase 1): PMID 10022513
- ITGA2B (integrin subunit alpha 2b): PMID 15466856
- PF4 (platelet factor 4): PMID 23848403
